Reaction: H2O + 1,3-Dichloropropane <-> Cl- + 3-Chloropropanol (SABIO-RK)
MetaNetX Reaction: MNXR133320

Rhodococcus rhodochrous: haloalkane dehalogenase (EC 3.8.1.5), dhaA (P0A3G2). Source: Steady-state and pre-steady-state kinetic analysis of halopropane conversion by a rhodococcus haloalkane dehalogenase (PMID 12834356).
  H2O + 1,3-Dichloropropane => 3-Chloropropanol + Cl-; recombinant; pH 9.4, 30 °C; kcat/Km(1,3-Dichloropropane) 2000 M^-1 s^-1, Km(1,3-Dichloropropane) 0.00063 M, kcat 1.3 s^-1